Organism: Pseudomonas aeruginosa PAO1
Source: PAMDB

Reactions of these enzymes among the pathway's metabolites
1. 10-Formyltetrahydrofolate + Hydrogen ion <=> 5,10-Methenyltetrahydrofolic acid + Water; enzyme: Bifunctional protein folD (folD)
2. 5,10-Methenyltetrahydrofolic acid + NADPH => 5,10-Methylene-THF + NADP; enzyme: Bifunctional protein folD (folD)
3. Dihydrofolic acid + 5-Thymidylic acid => 5,10-Methylene-THF + dUMP; enzyme: Thymidylate synthase (thyA)

Proteins
Bifunctional polymyxin resistance protein ArnA (arnA, PA3554); Bifunctional protein folD (folD, PA1796); Bifunctional purine biosynthesis protein purH (purH, PA4854); Phosphoribosylglycinamide formyltransferase 2 (purT, PA3751); Methionyl-tRNA formyltransferase (fmt, PA0018); Thymidylate synthase (thyA, PA0342)

Metabolites
5'-Phosphoribosyl-N-formylglycinamide; 5,10-Methenyltetrahydrofolic acid; 5-Methyltetrahydrofolic acid; dUMP; 5,10-Methylene-THF; N5-Formyl-THF; L-Serine; Tetrahydrofolic acid; Glycineamideribotide; Water; NADP; NADPH; Ammonia; Hydrogen Ion; L-Methionine; Homocysteine; Folic acid; 10-Formyltetrahydrofolate; Glycine; Dihydrofolic acid; Formic acid; 5-Thymidylic acid

Pathway: One Carbon Pool by Folate I